Riboflavin biosynthesis in Mycobacterium avium (strain 104)

Class: Cofactor biosynthesis

Sub-pathway: 2-hydroxy-3-oxobutyl phosphate from D-ribulose 5-phosphate
Step 1 of 1: Riboflavin biosynthesis protein RibBA, gene ribBA (MAV_3365), UniProt A0QI09, EC 4.1.99.12, 3.5.4.25
  D-ribulose 5-phosphate = (2S)-2-hydroxy-3-oxobutyl phosphate + formate + H(+) [RHEA:18457]
  GTP + 4 H2O = 2,5-diamino-6-hydroxy-4-(5-phosphoribosylamino)-pyrimidine + formate + 2 phosphate + 3 H(+) [RHEA:23704]
  Cofactors: Mg(2+), Mn(2+), Zn(2+)
  Evidence for the pathway: by sequence model

Sub-pathway: 5-amino-6-(D-ribitylamino)uracil from GTP
Step 1 of 4: Riboflavin biosynthesis protein RibBA, gene ribBA (MAV_3365), UniProt A0QI09, EC 4.1.99.12, 3.5.4.25
  D-ribulose 5-phosphate = (2S)-2-hydroxy-3-oxobutyl phosphate + formate + H(+) [RHEA:18457]
  GTP + 4 H2O = 2,5-diamino-6-hydroxy-4-(5-phosphoribosylamino)-pyrimidine + formate + 2 phosphate + 3 H(+) [RHEA:23704]
  Cofactors: Mg(2+), Mn(2+), Zn(2+)
  Function: Catalyzes the conversion of D-ribulose 5-phosphate to formate and 3,4-dihydroxy-2-butanone 4-phosphate.
  Function: Catalyzes the conversion of GTP to 2,5-diamino-6-ribosylamino-4(3H)-pyrimidinone 5'-phosphate (DARP), formate and pyrophosphate.
  Evidence for the pathway: by sequence model

Sub-pathway: riboflavin from 2-hydroxy-3-oxobutyl phosphate and 5-amino-6-(D-ribitylamino)uracil
Step 1 of 2: 6,7-dimethyl-8-ribityllumazine synthase, gene ribH (MAV_3364), UniProt A0QI08, EC 2.5.1.78
  (2S)-2-hydroxy-3-oxobutyl phosphate + 5-amino-6-(D-ribitylamino)uracil = 6,7-dimethyl-8-(1-D-ribityl)lumazine + phosphate + 2 H2O + H(+) [RHEA:26152]
  Evidence for the pathway: by sequence model
